Possible Homo sapiens genes, matched automatically to the figure's text: KMO, PNP, HAAO, NAMPT

Caption: Biosynthesis of NAD+. Five biosynthetic routes to NAD+ in mammalian cells are shown, with NAD+ itself in the gray box at lower right. (A) The Priess–Handler pathway is the main synthetic route to NAD from precursors such as NA. (B) NAD+ can also be salvaged from NAM, the product of many NAD+-consuming enzymes. (C) NMN can be synthesized from NR, which is orally bioavailable. (D) NAMN in the Priess–Handler pathway (A) can be synthesized de novo from the amino acid tryptophan. (E) NA or NAMN can be synthesized from NAR. For full discussion, see text (the section). NA, nicotinic acid; NAD+, nicotinamide adenine dinucleotide; NAM, nicotinamide; NAMN, nicotinic acid mononucleotide; NAR, nicotinic acid riboside; NMN, nicotinamide mononucleotide; NR, nicotinamide riboside.
Paper: Cellular Compartmentation and the Redox/Nonredox Functions of NAD+. Chaitanya A. Kulkarni, et al. Antioxid Redox Signal. 2019 Sep 20;31(9):623-642. PMC6657305, F1
Pathway figure: Cellular Compartmentation and the Redox/Nonredox Functions of NAD+
